Structure, conserved motifs, and anti-interferon activities of programmed death-1 ligand 1
Programmed Death-1 Ligand 1 Domain Organization, Signaling Motifs, and Interactors in Cancer Immunotherapy. David Escors, et al. Cancers (Basel). 2025 May;17(10). PMC12110588, F3

Structure, conserved motifs, and anti-interferon activities of programmed death-1 ligand 1. Schematic representation of the molecular organization of PD-L1 (right) in the cell membrane, with the main conserved sequence motifs indicated in the figure. The reverse signaling pathway counteracting IFN-driven apoptosis is also depicted. On the (left), IFNs signal through JAK1/2 leading to STAT3 phosphorylation and CASP7-dependent apoptosis. Blue lines show inhibitory relationships between the indicated sequence motifs and molecules. Red arrows show activating relationships between the indicated proteins. Ig V and Ig C indicate the immunoglobulin-like variable and conserved sequence motifs. IFNAR, interferon receptor

Candidate Homo sapiens genes, from OCR of the figure and alias matching: JAK1, JAK2, STAT3, CASP7
